TUG1: innate immunity interactions
Curated in InnateDB. Organism: Homo sapiens.

- TP53 physically associates with TUG1 promoter (physical association; TUG1 DNA). chromatin immunoprecipitation assay, squamous epithelial cell, lung squamous cell carcinoma cell line, PMID 24853421